Ortholog: Cytomegalovirus DNA polymerase processivity factor
KEGG ortholog K25242
Symbol: UL44

Pathways:
  Viral replication (map03240)

Functional classification:
  KEGG Orthology (KO) > Brite Hierarchies > Viral protein families > Viral proteins
  Viral proteins > dsDNA viruses > Human cytomegalovirus (Human herpesvirus 5)

References:
  Strang BL et al. Human cytomegalovirus UL44 concentrates at the periphery of replication compartments, the site of viral DNA synthesis. J Virol 86:2089-95 (2012) doi:10.1128/JVI.06720-11
